MNXR167737: reaction in the MetaNetX namespace

Reaction: (9Z)-octadecenoate + glycerol = (9Z-octadecenoyl)-glycerol + H2O
Not balanced or not checked.
Compounds:
- (9Z)-octadecenoate (MNXM1364393; chebi:30823), C18H33O2, charge -1, SMILES CCCCCCCC/C=C\CCCCCCCC(=O)[O-]
- glycerol (MNXM89612; chebi:17754), C3H8O3, charge 0, SMILES OCC(O)CO
- (9Z-octadecenoyl)-glycerol (MNXM62427; chebi:75937), C3H6O3*2, charge 0, SMILES [*]OCC(CO)O[*]
- H2O (WATER; mnx:WATER), H2O, charge 0, SMILES [H]O[H]

The same reaction in each source database:
- Rhea 39955: (9Z-octadecenoyl)-glycerol + H2O = glycerol + (9Z)-octadecenoate + H(+)
